Type: protein
Organism: Homo sapiens

Targets:
1. [this protein] up-regulates ECM_synthesis (phenotype). PMID 21949456, PMID 11007770
2. [this protein] up-regulates the activity of A1/b1 integrin (complex) by binding. PMID 12123670
3. [this protein] up-regulates the activity of A11/b1 integrin (complex) by binding. PMID 12496264

Regulator: COL1A2
Identifier: P08123
Protein name: Collagen alpha-2(I) chain